Folate biosynthesis (SABIO-RK pathway)

1. NADP+ + 7,8-Dihydrobiopterin <-> H+ + NADPH + Sepiapterin
   sepiapterin reductase (EC 1.1.1.153): Homo sapiens SPR (P35270); Rattus norvegicus Spr (P18297)
   3alpha(or 20beta)-hydroxysteroid dehydrogenase (EC 1.1.1.53): Dictyostelium discoideum sprA (Q54GP3)
   inhibitors (-): 2-Oxoglutarate; 6-Carboxylpterin; Cd2+; Dicumarol; Ethacrynic acid; Hg2+; Indomethacin; N-Acetylserotonin; Phenobarbital; Propanoate; Pyrazole; Rutin; Zn2+
2. H+ + NADPH + 7,8-Dihydrobiopterin <-> NADP+ + Tetrahydrobiopterin
   pteridine reductase (EC 1.5.1.33): Leishmania major PTR1 (Q01782); Leishmania tarentolae PTR1 (P42556); Trypanosoma brucei PTR1 (O76290)
   dihydrofolate reductase (EC 1.5.1.3): Bos taurus DHFR (P00376); Rattus norvegicus
3. NH3 + Chorismate <-> H2O + 4-Amino-4-deoxychorismate
   aminodeoxychorismate synthase (EC 2.6.1.85): Arabidopsis thaliana ADCS (Q8LPN3); Escherichia coli pabA (P00903), pabB (P05041)
   activators (+): Acetate
   inhibitors (-): (3R,4R)-3-[(1-carboxylatoethenyl)oxy]-2-hydroxy-4-aminocyclohexa-1-ene-1-carboxylate; (3R,4R)-3-[(1-carboxylatoethenyl)oxy]-4,6-dihydroxycyclohexa-1-ene-1-carboxylate; (3R,4R)-3-[(1-carboxylatoethenyl)oxy]-6-hydroxy-4-aminocyclohexa-1-ene-1-carboxylate
4. L-Glutamine + Chorismate <-> L-Glutamate + 4-Amino-4-deoxychorismate
   aminodeoxychorismate synthase (EC 2.6.1.85): Arabidopsis thaliana ADCS (Q8LPN3); Escherichia coli pabA (P00903), pabB (P05041); Pseudomonas putida pabA (Q88QR8)
   activators (+): Acetate
   inhibitors (-): 6-Diazo-5-oxo-L-norleucine; 7,8-Dihydropterin; 7,8-Dihydropteroylpentaglutamate; Dihydrofolate; Dihydropteroate; Folate
5. 5,10-Methylenetetrahydrofolate + dUMP <-> dTMP + Dihydrofolate
   thymidylate synthase (EC 2.1.1.45): Bacillus subtilis thyA1 (P0CI79), thyA2 (P11044); Bacteriophage T4 TD (P00471); Crithidia fasciculata Q23695; Escherichia coli thyA (P0A884); Homo sapiens TYMS (P04818); Lactobacillus casei thyA (P00469); Leishmania major LmjF06.0860 (P07382); Leishmania tropica; Rattus norvegicus; Toxoplasma gondii Q07422; Trypanosoma cruzi Q27793
   activators (+): Mg2+
   inhibitors (-): 4',5-Dibromopyridoxine; 4',5-Dichloropyridoxine; 5-FU; 5-Fluoro-dUMP; 5-Fluorodeoxypyrimidine; Aminopterin; E-5-(2-Bromovinyl)-2'-deoxyuridine monophosphate; Methotrexate; Pyridoxal phosphate; dCMP
   cofactors: Mg2+
6. H+ + NADPH + Quinonoid 6,7-dimethyl dihydropterin <-> NADP+ + 6,7-Dimethyl tetrahydropterin
   6,7-dihydropteridine reductase (EC 1.5.1.34): Leishmania major PTR1 (Q01782); Trypanosoma brucei PTR1 (O76290)
7. NADH + H+ + Quinonoid 6,7-dimethyl dihydropterin <-> NAD+ + 6,7-Dimethyl tetrahydropterin
   6,7-dihydropteridine reductase (EC 1.5.1.34): Leishmania major
8. n-1 ATP + n-1 L-Glutamate + 10-Formyltetrahydrofolyl L-glutamate <-> n-1 ADP + n-1 Phosphate + 10-Formyltetrahydrofolylpolyglutamate
9. Coenzyme M 7-mercaptoheptanoylthreonine-phosphate heterodisulfide + Dihydromethanophenazine <-> N-(7-Mercaptoheptanoyl)threonine O3-phosphate + 2-Mercaptoethanesulfonate + Methanophenazine
10. H+ + NADPH + 2-Amino-4-hydroxy-6,7-dimethyldihydropteridine <-> NADP+ + 2-Amino-4-hydroxy-6,7-dimethyltetrahydropteridine
   6,7-dihydropteridine reductase (EC 1.5.1.34): Homo sapiens QDPR (P09417)
11. NADH + H+ + 2-Amino-4-hydroxy-6,7-dimethyldihydropteridine <-> NAD+ + 2-Amino-4-hydroxy-6,7-dimethyltetrahydropteridine
   6,7-dihydropteridine reductase (EC 1.5.1.34): Homo sapiens QDPR (P09417)
12. H2O + 7,8-Dihydroneopterin 3'-triphosphate <-> 2,5-Diamino-6-(5'-triphosphoryl-3',4'-trihydroxy-2'-oxopentyl)- amino-4-oxopyrimidine
13. 3 H2O + 7,8-Dihydroneopterin 3'-triphosphate <-> 3 Phosphate + 7,8-Dihydroneopterin
14. 7,8-Dihydroneopterin 3'-triphosphate <-> Triphosphate + 6-Pyruvoyltetrahydropterin
   6-pyruvoyltetrahydropterin synthase (EC 4.2.3.12): Homo sapiens PTS (Q03393); Salmo salar
15. H2O + 7,8-Dihydroneopterin 3'-triphosphate <-> Diphosphate + Dihydroneopterin phosphate
16. 7,8-Dihydroneopterin 3'-triphosphate <-> 7,8-Dihydromonapterin 3'-triphosphate
   dihydroneopterin triphosphate 2'-epimerase (EC 5.1.99.7): Escherichia coli folX (P0AC19)
17. H2O + 7,8-Dihydroneopterin 3'-triphosphate <-> Triphosphate + 6-Pyruvoyltetrahydropterin
18. 2 H2O + 7,8-Dihydroneopterin 3'-triphosphate <-> 2 Phosphate + Molybdopterin
19. Acceptor + 7,8-Dihydroneopterin <-> Reduced acceptor + Neopterin
20. H2O + Acceptor + Formylmethanofuran <-> CO2 + Reduced acceptor + Methanofuran
21. Coenzyme F420 + Hydrogen <-> Reduced coenzyme F420
22. NADH + H+ + Quinonoid 7,8-dihydropterin <-> NAD+ + Tetrahydropterin
   6,7-dihydropteridine reductase (EC 1.5.1.34): Leishmania major
23. H+ + NADPH + Quinonoid 7,8-dihydropterin <-> NADP+ + Tetrahydropterin
   6,7-dihydropteridine reductase (EC 1.5.1.34): Leishmania major PTR1 (Q01782); Trypanosoma brucei PTR1 (O76290)
24. Reduced coenzyme F420 + 5,10-Methylenetetrahydromethanopterin <-> Coenzyme F420 + 5-Methyl-5,6,7,8-tetrahydromethanopterin
   5,10-methylenetetrahydromethanopterin reductase (EC 1.5.98.2): Methanopyrus kandleri mer (Q8TXY4)
25. Coenzyme F420 + 5,10-Methylenetetrahydromethanopterin <-> Reduced coenzyme F420 + 5,10-Methenyltetrahydromethanopterin
26. H+ + NADPH + 6,7-Dihydrobiopterin <-> NADP+ + Tetrahydrobiopterin
   pteridine reductase (EC 1.5.1.33): Leishmania major PTR1 (Q01782); Leishmania tarentolae PTR1 (P42556); Trypanosoma brucei PTR1 (O76290); Trypanosoma brucei brucei PTR1 (O76290)
   inhibitors (-): 1-(2,5-Dichlorobenzyl)-1H-benzo[d]imidazol-2-amine; 1-(2-Chlorobenzyl)-1H-benzo[d]imidazol-2-amine; 1-(2-Fluorobenzyl)-1H-benzo[d]imidazol-2-amine; 1-(2-Methylbenzyl)-1H-benzo[d]imidazol-2-amine; 1-(3,4-Dichlorobenzyl)-5,6-dimethyl-1H-benzo[d]imidazol-2-amine; 1-(3,5-Dichlorobenzyl)-1H-benzo[d]imidazol-2-amine; 1-(3-Chlorobenzyl)-1H-benzo[d]imidazol-2-amine; 1-(3-Trifluoromethylbenzyl)-1H-benzo[d]imidazol-2-amine; 1-(4-Bromobenzyl)-1H-benzo[d]imidazol-2-amine; 1-(4-Chlorobenzyl)-1H-benzo[d]imidazol-2-amine; 1-(4-Methylbenzyl)-1H-benzo[d]imidazol-2-amine; 1-(4-tert-Butylbenzyl)-1H-benzo[d]imidazol-2-amine; 1-(Naphthalen-1-ylmethyl)-1H-benzo[d]imidazol-2-amine; 1-(Naphthalen-2-ylmethyl)-1H-benzo[d]imidazol-2-amine; 1-(Pyridin-2-ylmethyl)-1H-benzo[d]imidazol-2-amine; 1-(Pyridin-3-ylmethyl)-1H-benzo[d]imidazol-2-amine; 1-Phenyl-1H-benzo[d]imidazol-2-amine; 4-(Benzyloxy)-1-(3,4-dichlorobenzyl)-1H-benzo[d]imidazol-2-amine; 4-(n-Propyloxy)-1-(3,4-dichlorobenzyl)-1H-benzo[d]imidazol-2-amine; 4-Chloro-1-(3,4-dichlorobenzyl)-1H-benzo[d]imidazol-2-amine; 4-Methoxy-1-(3,4-Dichlorobenzyl)-1H-benzo(d)imidazol-2-amine; 6-p-Tolyl-quinazoline-2,4-diamine; 7-(Benzyloxy)-1-(3,4-dichlorobenzyl)-1H-benzo[d]imidazol-2-amine; 7-(n-Propyloxy)-1-(3,4-dichlorobenzyl)-1H-benzo[d ]imidazol-2-amine; 7-Methoxy-1-(3,4-dichlorobenzyl)-1H-benzo[d]imidazol-2-amine; 7-Phenyl-1-(3,4-dichlorobenzyl)-1H-benzo[d]imidazol-2-amine; Methotrexate
27. NADH + H+ + 6,7-Dihydrobiopterin <-> NAD+ + Tetrahydrobiopterin
   6,7-dihydropteridine reductase (EC 1.5.1.34): Homo sapiens QDPR (P09417)
28. Formylmethanofuran + 5,6,7,8-Tetrahydromethanopterin <-> Methanofuran + 5-Formyl-5,6,7,8-tetrahydromethanopterin
29. 2 S-Adenosyl-L-methionine + 2,5-Diamino-6-(5'-triphosphoryl-3',4'-trihydroxy-2'-oxopentyl)- amino-4-oxopyrimidine <-> H2O + 2 S-Adenosyl-L-homocysteine + 6-(3'-Triphosphoryl-1'-methylglyceryl)-7-methyl-7,8-dihydrobiopterin
30. 2 NADPH + 7-Cyano-7-deazaguanine <-> 2 NADP+ + 7-Aminomethyl-7-deazaguanine
   preQ1 synthase (EC 1.7.1.13): Bacillus subtilis queF (O31678)
31. H2O + Dihydroneopterin triphosphate <-> Diphosphate + Dihydroneopterin phosphate
   In phosphorous-containing anhydrides (EC 3.6.1): Arabidopsis thaliana NUDT1 (Q9CA40); Lactococcus lactis subsp. cremoris folQ (D8KIT5)
   cofactors: Mg2+
32. L-Tryptophan + O2 + Tetrahydrobiopterin <-> 5-Hydroxy-L-tryptophan + 4a-Hydroxytetrahydrobiopterin
   phenylalanine 4-monooxygenase (EC 1.14.16.1): Homo sapiens PAH (P00439); Rattus norvegicus Pah (P04176)
   tryptophan 5-monooxygenase (EC 1.14.16.4): Homo sapiens TPH1 (P17752), TPH2 (Q8IWU9)
   inhibitors (-): Dopamine; L-Phenylalanine
   cofactors: 2-Amino-4-hydroxy-6,7-dimethyltetrahydropteridine; 2-Amino-4-hydroxy-6-methyltetrahydropteridine; Fe2+
33. L-Phenylalanine + O2 + Tetrahydrobiopterin <-> L-Tyrosine + 4a-Hydroxytetrahydrobiopterin
   phenylalanine 4-monooxygenase (EC 1.14.16.1): Dictyostelium discoideum pah (Q54XS1); Homo sapiens PAH (P00439); Rattus norvegicus Pah (P04176)
   activators (+): 1,4-Dithiothreitol; 2-Mercaptoethanol; L-Ascorbate; Thioglycerol; alpha-Tocopherol phosphate
   cofactors: 2-Amino-4-hydroxy-6,7-dimethyltetrahydropteridine; 2-Amino-4-hydroxy-6-methyltetrahydropteridine; Fe2+
34. 2 NADP+ + Tetrahydrobiopterin <-> 2 H+ + 2 NADPH + Biopterin
   pteridine reductase (EC 1.5.1.33): Leishmania donovani; Leishmania major PTR1 (Q01782); Leishmania tarentolae PTR1 (P42556)
   inhibitors (-): 2,4-Diamino-6-hydroxymethylpteridine; Folate; Methotrexate; Withaferin A
35. L-Tyrosine + O2 + Tetrahydrobiopterin <-> L-Dopa + 4a-Hydroxytetrahydrobiopterin
   tyrosine 3-monooxygenase (EC 1.14.16.2): Bos taurus TH (P17289); Homo sapiens TH (P07101); Mucuna pruriens var. utilis; Rattus norvegicus Th (P04177)
   inhibitors (-): L-Phenylalanine
   cofactors: 6,7-Dimethyl-tetrahydropteridine; Fe2+
36. NADP+ + Tetrahydrobiopterin <-> H+ + NADPH + 6-Lactoyl-5,6,7,8-tetrahydropterin
37. 4-Amino-4-deoxychorismate <-> Pyruvate + 4-Aminobenzoate
38. ATP + L-Glutamate + 10-Formyltetrahydrofolate <-> ADP + Phosphate + 10-Formyltetrahydrofolyl L-glutamate
39. ATP + L-Glutamate + Tetrahydrofolyl-[Glu](n) <-> ADP + Phosphate + Tetrahydrofolyl-[Glu](n)
40. ATP + L-Glutamate + Dihydropteroate <-> ADP + Phosphate + Dihydrofolate
   dihydrofolate synthase (EC 6.3.2.12): Escherichia coli folC (P08192)
41. ATP + L-Glutamate + 5,6,7,8-Tetrahydrofolate <-> ADP + Phosphate + Tetrahydrofolyl-[Glu](2)
42. NADP+ + Dihydrofolate <-> H+ + NADPH + Folate
   dihydrofolate reductase (EC 1.5.1.3): Bos taurus DHFR (P00376); Lactobacillus casei folA (P00381); Leishmania tarentolae PTR1 (P42556)
   pteridine reductase (EC 1.5.1.33): Leishmania tarentolae
43. NAD+ + Dihydrofolate <-> NADH + H+ + Folate
44. 2-Mercaptoethanesulfonate + 5-Methyl-5,6,7,8-tetrahydromethanopterin <-> 5,6,7,8-Tetrahydromethanopterin + 2-(Methylthio)ethanesulfonate
45. N-(7-Mercaptoheptanoyl)threonine O3-phosphate + 2-(Methylthio)ethanesulfonate <-> Methane + Coenzyme M 7-mercaptoheptanoylthreonine-phosphate heterodisulfide
46. 7,8-Dihydroneopterin <-> Glycolaldehyde + 2-Amino-4-hydroxy-6-hydroxymethyl-7,8-dihydropteridine
   dihydroneopterin aldolase (EC 4.1.2.25): Escherichia coli folB (P0AC16); Haemophilus influenzae folB (P46362); Pneumocystis carinii fol1 (P29251)
47. 7,8-Dihydroneopterin <-> 7,8-Dihydromonapterin
   7,8-dihydroneopterin epimerase (EC 5.1.99.8): Escherichia coli folB (P0AC16); Haemophilus influenzae folB (P46362)
   dihydroneopterin triphosphate 2'-epimerase (EC 5.1.99.7): Escherichia coli folX (P0AC19)
48. Phosphate + 7,8-Dihydroneopterin <-> H2O + Dihydroneopterin phosphate
49. H2O + 5,10-Methenyltetrahydromethanopterin <-> 5-Formyl-5,6,7,8-tetrahydromethanopterin
50. NADP+ + 6-Lactoyl-5,6,7,8-tetrahydropterin <-> H+ + NADPH + 6-Pyruvoyltetrahydropterin
51. 4-Aminobenzoate + 2-Amino-4-hydroxy-6-hydroxymethyl-7,8-dihydropteridine <-> H2O + Dihydropteroate
52. 2-Amino-4-hydroxy-6-hydroxymethyl-7,8-dihydropteridine diphosphate + 4-Aminobenzoate <-> Diphosphate + Dihydropteroate
   dihydropteroate synthase (EC 2.5.1.15): Escherichia coli folP (P0AC13); Mycobacterium leprae folP1 (P0C0X1); Mycobacterium tuberculosis folP1 (P9WND1); Pisum sativum MitHPPK/DHPS (O04862); Staphylococcus aureus; Streptococcus pneumoniae sulA (P05382); Streptococcus pyogenes folP (P0C0G0), folP (P0C0G1)
   inhibitors (-): 5,6,7,8-Tetrahydrofolate; 7,8-Dihydropteroylpentaglutamate; Aminosalicylate sodium anhydrous; Dapsone; Dihydrofolate; Sulfamethoxazole; Sulfamethoxypyridazine; Sulfanilamide; Sulfathiazole
53. Tetrahydrofolyl-[Glu](n) <-> 5,6,7,8-Tetrahydrofolate + Poly-L-glutamate
54. NADP+ + 5,6,7,8-Tetrahydromethanopterin <-> H+ + NADPH + 7,8-Dihydromethanopterin
55. ATP + 2-Amino-4-hydroxy-6-hydroxymethyl-7,8-dihydropteridine <-> AMP + 2-Amino-4-hydroxy-6-hydroxymethyl-7,8-dihydropteridine diphosphate
   2-amino-4-hydroxy-6-hydroxymethyldihydropteridine diphosphokinase (EC 2.7.6.3): Escherichia coli folK (P26281); Pisum sativum MitHPPK/DHPS (O04862); Pneumocystis carinii fol1 (P29251)
56. NAD+ + 5,6,7,8-Tetrahydrofolate <-> NADH + H+ + Dihydrofolate
   dihydrofolate reductase (EC 1.5.1.3): Escherichia coli; Homo sapiens DHFR (P00374); Mus musculus; unknown prokaryotic organism
57. ATP + Formate + 5,6,7,8-Tetrahydrofolate <-> ADP + Phosphate + 10-Formyltetrahydrofolate
   formate---tetrahydrofolate ligase (EC 6.3.4.3): Leishmania major FTHS (Q4Q735); Methylobacterium extorquens fhs (Q83WS0); Pisum sativum; Sus scrofa
   inhibitors (-): 2,4-Diamino-6-(3,4-dichlorophenoxy)-quinazoline; 2,4-Diamino-6-benzyl-5-(3-phenylpropyl)-pyrimidine; 5,10-CO-THF; Methotrexate
58. NADP+ + 5,6,7,8-Tetrahydrofolate <-> H+ + NADPH + Dihydrofolate
   dihydrofolate reductase (EC 1.5.1.3): Bos taurus DHFR (P00376); Crithidia fasciculata Q23695; Crithidia oncopelti T1YUK5; Enterococcus faecalis; Enterococcus faecium folA (P00380); Escherichia coli P00383, folA (P0ABQ4), folM (P0AFS3); Gallus gallus DHFR (P00378); Geobacillus stearothermophilus; Homo sapiens DHFR (P00374); Lactobacillus casei folA (P00381); Leishmania major LmjF06.0860 (P07382), PTR1 (Q01782); Leishmania tarentolae PTR1 (P42556); Leishmania tropica; Mus musculus Dhfr (P00375); Plasmodium falciparum P13922, Q8I1R6; Pneumocystis carinii P16184; Pneumocystis jiroveci DHFR (Q9UUP5); Rattus norvegicus Dhfr (Q920D2); Toxoplasma gondii Q07422; Trypanosoma brucei brucei Q27783; Trypanosoma cruzi Q27793; unknown prokaryotic organism
   methylenetetrahydrofolate dehydrogenase (NADP+) (EC 1.5.1.5): Pisum sativum Q9ZTV0
   inhibitors (-): 10-Deaza-10-ethylaminopterin; 2,4-Diamino-1-(4'-butylphenyl)-1,6-dihydro-6,6-dimethyl-1,3,5-triazine; 2,4-Diamino-6-[N-(1'-naphthylmethylene)amino]quinazoline; 2,4-Diamino-6-[N-(2',3',4'-trimethoxybenzyl)(methyl)amino]quinazoline; 2,4-Diamino-6-[N-(2',3',4'-trimethoxybenzyl)amino]quinazoline; 2,4-Diamino-6-[N-(2',3'-naphthyl)(methyl)amino]quinazoline; 2,4-Diamino-6-[N-(2',4',5'-trimethoxybenzyl)amino]quinazoline; 2,4-Diamino-6-[N-(2',4',6'-trimethoxybenzyl)amino]quinazoline; 2,4-Diamino-6-[N-(2',4'-dimethoxybenzyl)(methyl)amino]-quinazoline; 2,4-Diamino-6-[N-(2',4'-dimethoxybenzyl)amino]quinazoline; 2,4-Diamino-6-[N-(2',5'-dimethoxybenzyl)-N-methylamino]pyrido[2,3-d]pyrimidine; 2,4-Diamino-6-[N-(2',5'-dimethoxybenzyl)-N-methylamino]quinazoline; 2,4-Diamino-6-[N-(2',5'-dimethoxybenzyl)amino]pyrido[2,3-d]pyrimidine; 2,4-Diamino-6-[N-(2',5'-dimethoxybenzyl)amino]quinazoline; 2,4-Diamino-6-[N-(3',4',5'-trimethoxybenzyl)amino]pyrido[2,3-d]pyrimidine; 2,4-Diamino-6-[N-(3',4',5'-trimethoxybenzyl)amino]quinazoline; 2,4-Diamino-6-[N-(3',4'-dimethoxybenzyl)-N-methylamino]quinazoline; 2,4-Diamino-6-[N-(3',5'-dimethoxybenzyl)-N-methylamino]pyrido[2,3-d]pyrimidine; 2,4-Diamino-6-[N-(3',5'-dimethoxybenzyl)amino]quinazoline; 2,4-Diamino-6-[N-(benzyl)amino]quinazoline; 2,4-Diamino-6-butylpyrido[2,3-d]pyrimidine; 2,4-Diaminopteridine; 2-Amino-1,4-dihydro-4,4,7,8-tetramethyl-s-triazino(1,2-a)-benzimidazole; 3-Amino-1-methyl-5H-pyrido(4,3-b)indole acetate; Aminopterin; Cycloguanil; Methotrexate; Methotrexate alpha,gamma-diamide; PY957; Piritrexim; Pyrimethamine; Trimethoprim; Trimetrexate
59. NAD+ + 5,6,7,8-Tetrahydrofolate <-> NADH + H+ + Folate
60. 2 NADP+ + 5,6,7,8-Tetrahydrofolate <-> 2 H+ + 2 NADPH + Folate
   dihydrofolate reductase (EC 1.5.1.3): Lactobacillus casei folA (P00381); Leishmania major LmjF06.0860 (P07382), PTR1 (Q01782); Leishmania tarentolae PTR1 (P42556); Mus musculus
   pteridine reductase (EC 1.5.1.33): Leishmania major PTR1 (Q01782)
   inhibitors (-): 5-Deazatetrahydrofolate; Methotrexate
61. H2O + Formamidopyrimidine nucleoside triphosphate <-> Formate + 2,5-Diaminopyrimidine nucleoside triphosphate
62. 2,5-Diaminopyrimidine nucleoside triphosphate <-> 2,5-Diamino-6-(5'-triphosphoryl-3',4'-trihydroxy-2'-oxopentyl)- amino-4-oxopyrimidine
63. Formate + Formamidopyrimidine nucleoside triphosphate <-> 2,5-Diaminopyrimidine nucleoside triphosphate
64. 3 H2O + GTP <-> Diphosphate + Formate + 2,5-Diamino-6-hydroxy-4-(5'-phosphoribosylamino)-pyrimidine
   GTP cyclohydrolase II (EC 3.5.4.25): Escherichia coli ribA (P0A7I7)
   cofactors: Mg2+
65. H2O + GTP <-> Formamidopyrimidine nucleoside triphosphate